# SACE_6928 regulon

Organism: Saccharopolyspora erythraea NRRL 2338
Source: RegPrecise 3
Regulator type: Transcription factor
Size: 2 genes in 2 operons
Method: comparative genomics reconstruction; positions are relative to the first gene's start codon

Regulated operons:
Operon PF00701
  Site: GGAGTGGCCCTT-(12)-GGATTGGCCCTT at -109 (score 8.4)
  PF00701 (SACE_1253): Dihydrodipicolinate synthase (EC 4.2.1.52)
Operon PF00892
  Site: GAAGTGGACCAA-(12)-AAAGTGGCGCTT at -61 (score 8)
  PF00892 (SACE_6927): Permease of the drug/metabolite transporter (DMT) superfamily

Biological process: Metabolite transport
Regulator family: GntR/MocR
Regulator locus tag: SACE_6928, SACE_6850
Regulog: SACE_6928 - Frankineae/Propionibacterineae/Pseudonocardiaceae
